A compound

[Properties]
  Formula: C25H33NO3
  Exact mass: 395.2460
  Mol weight: 395.53

[Reactions]
  Aurachin B + NADPH + H+ + Oxygen <=> this compound + NADP+ + H2O (R12052, EC 1.14.13.-)
  Aurachin B + NADH + H+ + Oxygen <=> this compound + NAD+ + H2O (R12053, EC 1.14.13.-)
  this compound <=> Aurachin A (R12054)

[Pathways]
  Biosynthesis of various antibiotics (map00998)
  Metabolic pathways (map01100)
  Biosynthesis of secondary metabolites (map01110)

[Modules]
  Aurachin biosynthesis, anthranilate => aurachin A (M00848)

The compound described above: Aurachin B epoxide
KEGG compound C21874
